Disease: Myelodysplastic/myeloproliferative neoplasms
KEGG disease H02410
Category: Cancer

Myelodysplastic/myeloproliferative neoplasms (MDS/MPN) are hybrid group of chronic myeloid neoplasms combining features of both myelodysplastic (MDS) and myeloproliferative neoplasms (MPN). This group includes chronic myelomonocytic leukemia (CMML), its pediatric counterpart juvenile myelomonocytic leukemia (JMML), MDS/MPN with ringed sideroblasts and thrombocytosis (MDS/MPN-RS-T), atypical BCR-ABL1 negative chronic myeloid leukemia (aCML) and MDS/MPN- unclassifiable (MDS/MPN-u). Somatic mutations observed in MDS/MPN fall in 4 major categories, including signaling, splicing, epigenetic, and transcription gene mutations.

Genes
* DNMT3A (mutation) (DNA methyltransferase 3 alpha)
* TET2 (mutation) (tet methylcytosine dioxygenase 2)
* IDH1 (mutation) (isocitrate dehydrogenase (NADP(+)) 1)
* IDH2 (mutation) (isocitrate dehydrogenase (NADP(+)) 2)
* ASXL1 (mutation) (ASXL transcriptional regulator 1)
* EZH2 (mutation) (enhancer of zeste 2 polycomb repressive complex 2 subunit)
* NRAS (mutation) (NRAS proto-oncogene, GTPase)
* KRAS (mutation) (KRAS proto-oncogene, GTPase)
* JAK2 (mutation) (Janus kinase 2)
* CBL (mutation) (Cbl proto-oncogene)
* SETBP1 (mutation) (SET binding protein 1)
* CSF3R (mutation) (colony stimulating factor 3 receptor)
* PTPN11 (mutation) (protein tyrosine phosphatase non-receptor type 11)
* NF1 (mutation) (neurofibromin 1)
* SF3B1 (mutation) (splicing factor 3b subunit 1)
* SRSF2 (mutation) (serine and arginine rich splicing factor 2)
* U2AF1 (mutation) (U2 small nuclear RNA auxiliary factor 1)
* ZRSR2 (mutation) (zinc finger CCCH-type, RNA binding motif and serine/arginine rich 2)
* RUNX1 (mutation) (RUNX family transcription factor 1)
* CEBPA (mutation) (CCAAT enhancer binding protein alpha)

Pathways
* Spliceosome (hsa03040)

Drugs
* Imatinib mesylate
* Pemigatinib (FGFR1 rearrangement)

Subgroups
* Chronic myelomonocytic leukemia (CMML)
* Juvenile myelomonocytic leukemia (JMML)
* MDS/MPN with ringed sideroblasts and thrombocytosis (MDS/MPN-RS-T)
* Atypical BCR-ABL1 negative chronic myeloid leukemia (aCML)
* MDS/MPN-unclassifiable (MDS/MPN-u)

Classification
* Human diseases in ICD-11 classification > 02 Neoplasms > Neoplasms of haematopoietic or lymphoid tissues > Myelodysplastic and myeloproliferative neoplasms > 2A4Z  Myelodysplastic and myeloproliferative neoplasms, unspecified

Cross-references
* ICD-11: 2A4Z
* MeSH: D054437

References
* Thota S and Gerds AT. Myelodysplastic and myeloproliferative neoplasms: updates on the overlap syndromes. Leuk Lymphoma 59:803-812 (2018) doi:10.1080/10428194.2017.1357179
* Reiter A et al. Molecular basis of myelodysplastic/myeloproliferative neoplasms. Haematologica 94:1634-8 (2009) doi:10.3324/haematol.2009.014001
* Smith BN et al. Challenges in Myelodysplastic/Myeloproliferative Neoplasms (MDS/MPN). Clin Lymphoma Myeloma Leuk 19:1-8 (2019) doi:10.1016/j.clml.2018.11.019
* Deininger MWN et al. Turning the tide in myelodysplastic/myeloproliferative neoplasms. Nat Rev Cancer 17:425-440 (2017) doi:10.1038/nrc.2017.40
* Zoi K and Cross NC. Molecular pathogenesis of atypical CML, CMML and MDS/MPN-unclassifiable. Int J Hematol 101:229-42 (2015) doi:10.1007/s12185-014-1670-3
